ZC3H4
Organism: Homo sapiens
Identifier: Q9UPT8
Protein name: Zinc finger CCCH domain-containing protein 4

Regulation collected from pathway and interaction resources:
ATM (Serine-protein kinase ATM) acts on ZC3H4 [SPIKE; PMID 17525332]
Signalling regulators without a cited paper, each acts on ZC3H4: SRC [PhosphoSite, iPTMnet]
AR (Androgen receptor) regulates transcription of ZC3H4 [HTRIdb; PMID 20610535]
FOXP3 (Forkhead box protein P3) regulates transcription of ZC3H4 [HTRIdb; PMID 20554955]
Phosphorylation at Tyr158 by SRC [PhosphoSite]
Phosphorylation at Tyr247 by SRC [PhosphoSite]
Phosphorylation at Tyr1218 by SRC [PhosphoSite]

Intercellular roles and location: intracellular